Regulated entity: PI4K2B
Type: protein
Organism: Homo sapiens
Identifier: Q8TCG2
Protein name: Phosphatidylinositol 4-kinase type 2-beta

Curated causal relations that act on it:
- adenosine (small molecule) down-regulates the activity of PI4K2B by chemical inhibition.
  Evidence (PMID 21704602; in vitro): Both PI4K2A and PI4K2B were inhibited by adenosine at concentrations that do not significantly inhibit PI4KA and PI4KB actitvity